Deoxynivalenol and Its Acetylated Derivatives on Lipid Metabolism in Human Normal Hepatocytes
Effects of Deoxynivalenol and Its Acetylated Derivatives on Lipid Metabolism in Human Normal Hepatocytes. Zhaoqing Ma, et al. Toxins (Basel). 2024 Jul;16(7). PMC11281666, F9

Glycerophospholipid metabolic pathway diagram (green is downregulated, red is upregulated and grey is no significant change)

Text mining of the figure suggests these Homo sapiens genes: PEMT, PC, LCAT, PLA2G4B, LPCAT3, PNPLA6, PLAAT3, GPCPD1, LYPLA1
